Organism: Colletotrichum higginsianum IMI 349063
Core enzymes: NR-PKS, TC (Pyr4), PT (UbiA), PPPS

Genes, in cluster order
- dpchA (CH63R_05473; OBR09781.1): polyketide synthase DpchA
- dpchE (CH63R_05475; OBR09783.1): FAD-dependent monooxygenase DpchE
- dpchB (CH63R_05476; OBR09784.1): terpene cyclase DpchB
- dpchG (CH63R_05477; OBR09785.1): short-chain dehydrogenase/reductase DpchG
- dpchC (CH63R_05478; OBR09786.1): UbiA-like prenyltransferase DpchC
- dpchH (CH63R_05479; OBR09787.1): short-chain dehydrogenase/reductase DpchH
- dpchD (CH63R_05480; OBR09788.1): geranylgeranyl pyrophosphate synthase DpchD
- CH63R_05481 (OBR09789.1): FAD-dependent monooxygenase CH63R_05481
- dpchF (CH63R_05482; OBR09790.1): FAD-linked oxidoreductase DpchF

References: PMID 32286350, doi:10.1038/s41467-020-15664-4

The cluster makes higginsianin A (FunBGCs FBGC00202).